Regulator: NRXN3
Type: protein
Organism: Homo sapiens
Identifier: Q9Y4C0
Protein name: Neurexin-3

Targets:
NRXN3 up-regulates the activity of DAG1 by binding. PMID 22626542
NRXN3 up-regulates the activity of NLGN2 by binding. PMID 22626547